Karen_MoDC_16april2020 (GINsim logical model, repository karenunez/moDC_model_differentiation) (part 2 of 2)

Publication: PMID 8145033

Sallusto and Lazavecchia in 1994 describe for the first time the in vitro protocol for human monocyte to dendritic cell  (moDC) differentiation using granulocyte macrophage colony stimulating factor (CSF2) and interleukin 4 (IL4).

In this work we integrated scientific report knowledge of the signaling cascades that initiated the differentiation process, we also integrated new possible transcriptional regulation result from the analysis of regulatory regions from monocyte, dendritic cells and macrophages as negative control of monocyte to moDC, macrophages results after the stimulation of monocytes with CSF2.

- TLR3: levels 0-1. Sites found using matrix-scan with the regulatory regions of moDC in this study.  moDC marker accoding with Radford et al 2014
- TLR4: levels 0-1. Sites found using matrix-scan with the regulatory regions of moDC in this study.  moDC marker accoding with Radford et al 2014
- TLR6: levels 0-1. Sites found using matrix-scan with the regulatory regions of moDC in this study.  moDC marker accoding with Radford et al 2014
- TLR7: levels 0-1. Sites found using matrix-scan with the regulatory regions of moDC in this study.  moDC marker accoding with Radford et al 2014
- TLR8: levels 0-1. Sites found using matrix-scan with the regulatory regions of moDC in this study.  moDC marker accoding with Radford et al 2014
- CD48: levels 0-1. Sites found using matrix-scan with the regulatory regions of moDC in this study.  All 11 subpopulations expressed the moDC markers CD1c, CD226, CD48, and CD11c.
- CD1A: levels 0-1. Sites found using matrix-scan with the regulatory regions of moDC in this study.  PMID:11306493 IL4 signaling upregulates CD1a on cell surface of DC cells.  PMID: 29262348. We found a statistically significant enrichment of genes upregulated in the IL4 signature in MOs GMCSF IL4(0-72h) treated with scrambled siRNAs (Figure6I) whereas genes downregulated in the IL4 signature were enriched in MOs GMCSF IL4(0-72h) treated with antiNCOR2 siRNAs (Figure 6J), establishing NCOR2 as a key regulator for IL4 induced MO differentiation.
- CD1B: levels 0-1. Sites found using matrix-scan with the regulatory regions of moDC in this study.  Human inflammatory moDC are HLADR CD11c cells that express markers found on classical DC such as CD1c, CD1a, CD1b
- CD1C: levels 0-1. Sites found using matrix-scan with the regulatory regions of moDC in this study.  DC associated (CD1C, ZBTB46) genes.
- CD40: levels 0-1. moDC marker accoding with Radford et al 2014
- CD86: levels 0-1. MOs (GM CSF IL4 ) we identified subsets that either expressed HLA-DR and CD86 or CD1a and FceR1, the former representing a subpopulationwith elevated antigen presenting capacity.
- CD83: levels 0-1. Sites found using matrix-scan with the regulatory regions of moDC in this study.  moDCs have been reported to express cel lsurface markers CD80, CD83, CD86,and CD1a in vitro
- CD209: levels 0-1. Sites found using matrix-scan with the regulatory regions of moDC in this study.  PMID: 29262348. CD209 was exclusively expressed by MOs GMCS IL4 (0 tp 72h). CD11b didnot discriminate between the cell populations.   moDC marker accoding with Radford et al 2014
- CD141: levels 0-1. Gene THBD.  Sites found using matrix-scan with the regulatory regions of moDC in this study.  CD141 phenotypic markers for moDC
- CD226: levels 0-1. Sites found using matrix-scan with the regulatory regions of moDC in this study.  All 11 subpopulations expressed the moDC markers CD1c, CD226, CD48, and CD11c.
- DEC205: levels 0-1. Sites found using matrix-scan with the regulatory regions of moDC in this study.  Gene LY75  moDC marker accoding with Radford et al 2014
- DCIR: levels 0-1. CLEC4A Gene  Sites found using matrix-scan with the regulatory regions of moDC in this study.  moDC marker accoding with Radford et al 2014
- Tet2: levels 0-1. Demethylation is TET2 dependent and is essential for acquiring proper dendritic cell and macrophage identity.
- PTPN1: levels 0-1. PMID: 11694501. The presence of a second aryl phosphate binding site in PTP1B has also been reported by others.
- SOCS: levels 0-1. PMID: 30578415. However, by far the most important negative regulation occurs at the level of receptor mediated STAT3 activation and is conferred by suppressor of cytokine signalling (SOCS) E3 ubiquitin ligases that enable the degradation of cytokine receptor complexes. SOCS proteins are themselves encoded by STAT target genes and thus provide a transcription dependent negative feedback mechanism.
- CD14: levels 0-1. Sites found using matrix-scan with the regulatory regions of Mo in this study.  PMID: 17762869. We observed an B30 fold induction of the CD14 promoter by KLF4 (Figure 3A).
- SELL: levels 0-1. PRDM1 is a putative negative regulation, through the sites found using matrix-scan with the regulatory regions of moDC in this study.  Monocyte associated genes (AHR, SELL, CLEC4D)
- CD163: levels 0-1. PRDM1 is a putative negative regulation, through the sites found using matrix-scan with the regulatory regions of moDC in this study.  MOs M CSF (macrophages) expressed high amounts of CD163, CD169, and MERTK.
- CD206: levels 0-1. PRDM1 is a putative negative regulation, through the sites found using matrix-scan with the regulatory regions of moDC in this study.  MOs GM CSF (macrophage) were defined by two subclusters (clusters 7 and 8). Both clusters expressed CD14, CD64, CD68, and CD206.  MR, mannose receptor
- MERTK: levels 0-1. Sites found using matrix-scan with the regulatory regions of Mac in this study.  MOs M CSF (macrophages) expressed high amounts of CD163, CD169, and MERTK.
- CCDC151: levels 0-1. Sites found using matrix-scan with the regulatory regions of Mac in this study.  According with Cuevas et al 2017, CCDC151 is an specific gene for macrophages.
- BCL2: levels 0-1. These results indicate that GM CSF likely induces autophagy by activating JNK and, subsequently, the release of Beclin1 from Bcl2 during monocyte differentiation.  STAT3 blocks the formation of autophagosomes by driving increased expression of antiautophagic genes Bcl2, Bcl2l1 and Mcl1 and suppression of the proautophagic gene Becn1, which encodes beclin 1.
- BECN1: levels 0-1. These results indicate that GM CSF likely induces autophagy by activating JNK and, subsequently, the release of Beclin1 from Bcl2 during monocyte differentiation.  STAT3 blocks the formation of autophagosomes by driving increased expression of antiautophagic genes Bcl2, Bcl2l1 and Mcl1 and suppression of the proautophagic gene Becn1, which encodes beclin 1.

Logical rules
- CSF2R: level 1 if CSF2; otherwise 0
   inputs: JAK2 (activates), CSF2 (activates)
   PMID 22323450
- IL4R: level 1 if IL4; otherwise 0
   inputs: IL4 (activates)
   PMID 25159217
- AhR: level 1 if (NCOR2 and USF1 and STAT6) or (IRF4 and STAT6 and not ERK); otherwise 0
   inputs: NCOR2 (activates), IRF4 (activates), USF1 (activates), STAT6 (activates), ERK (inhibits)
   PMID 23430108
- AP1: level 1 if JUN and FOS; otherwise 0
   inputs: JUN (activates), FOS (activates), AP1 (activates)
- ATF1: level 1 if STAT6; otherwise 0
   inputs: STAT6 (activates)
- BATF3: level 1 if USF1 or IRF8; otherwise 0
   inputs: IRF8 (activates), USF1 (activates)
   PMID 28781277
- CEBPa: level 1 if PU1 and not FOXO1 and not IRF8 and not STAT5; otherwise 0
   inputs: IRF8 (inhibits), FOXO1 (inhibits), PU1 (activates), STAT5 (inhibits), CEBPa (activates)
   PMID 28781277
- CEBPb: level 1 if PU1 and (CEBPa or MAFB); otherwise 0
   inputs: CEBPb (activates), PU1 (activates), CEBPa (activates), MAFB (activates)
- FOS: level 1 if ERK; otherwise 0
   inputs: ERK (activates)
   PMID 23430108
- cMYC: level 1 if ERK and not GSK3B; otherwise 0
   inputs: GSK3B (inhibits), ERK (activates)
   PMID 22323450, PMID 23430108
- CREB: level 1 if AKT or ERK; otherwise 0
   inputs: AKT (activates), ERK (activates)
- ELK4: level 1 if ERK; otherwise 0
   inputs: ERK (activates)
- FOXO1: level 1 if (PU1 or KLF4) and not AKT; otherwise 0
   inputs: PU1 (activates), KLF4 (activates), AKT (inhibits)
   PMID 22323450
- IRF4: level 1 if AhR or (PU1 and STAT6 and NFKB1_RelA and IRF4); otherwise 0
   inputs: AhR (activates), PU1 (activates), NFKB1_RelA (activates), IRF4 (activates), STAT6 (activates)
- IRF8: level 1 if (PU1 or KLF4) and not NCOR2; otherwise 0
   inputs: PU1 (activates), KLF4 (activates), NCOR2 (inhibits)
   PMID 29262348
- KLF4: level 1 if (NR4A1 and IRF8 and AP1) or (PU1:1 and not STAT5); otherwise 0
   inputs: IRF8 (activates), PU1 (activates), AP1 (activates), STAT5 (inhibits), NR4A1 (activates)
   PMID 17762869
- MAFB: level 1 if (CEBPb or IRF8) and not AhR and not PU1:2; otherwise 0
   inputs: IRF8 (activates), AhR (inhibits), CEBPb (activates), PU1 (inhibits)
   PMID 24070385, PMID 22868453
- NFKB1_RelA: level 1 if IKK; otherwise 0
   inputs: IKK (activates), STAT6 (activates)
   PMID 22323450
- NFKB2: level 1 if NFKB1_RelA or STAT5; otherwise 0
   inputs: NFKB1_RelA (activates), STAT5 (activates)
   PMID 22323450
- NR4A1: level 1 if ERK and STAT6; otherwise 0
   inputs: STAT6 (activates), ERK (activates)
- PRDM1: level 1 if IRF4 and AhR and not KLF4; otherwise 0
   inputs: AhR (activates), KLF4 (inhibits), IRF4 (activates)
   PMID 28930664
- PU1: level 2 if ERK and STAT6; level 1 if (ERK or STAT6) and not (ERK and STAT6); otherwise 0
   inputs: STAT6 (activates), ERK (activates)
   PMID 20510871
- STAT3: level 2 if JAK1 and not SHP1; level 1 if JAK1 and SHP1; otherwise 0
   inputs: SOCS (inhibits), JAK1 (activates), SHP1 (inhibits)
   PMID 30578415, PMID 27165851, PMID 28465674, PMID 24744378
- STAT5: level 1 if Src or JAK2; otherwise 0
   inputs: JAK2 (activates), Src (activates)
   PMID 22323450
- STAT6: level 1 if JAK3; otherwise 0
   inputs: JAK3 (activates)
   PMID 25159217, PMID 10485906, PMID 16540365
- USF1: level 1 if PU1 or KLF4; otherwise 0
   inputs: PU1 (activates), KLF4 (activates)
- NCOR2: level 1 if IRF4 or AhR or STAT6; otherwise 0
   inputs: AhR (activates), IRF4 (activates), STAT6 (activates)
- JAK2: level 1 if CSF2R and not PTPN1; otherwise 0
   inputs: CSF2R (activates), PTPN1 (inhibits)
   PMID 22323450
- Src: level 1 if CSF2R:1 or JAK2; otherwise 0
   inputs: CSF2R (activates), JAK2 (activates)
   PMID 22323450
- PI3K: level 1 if RAS or JAK2; otherwise 0
   inputs: RAS (activates), JAK2 (activates)
   PMID 22323450
- PIP3: level 1 if PI3K and not PTEN; otherwise 0
   inputs: PTEN (inhibits), PI3K (activates)
   PMID 22323450
- AKT: level 1 if PIP3 and not NCOR2; otherwise 0
   inputs: PIP3 (activates), NCOR2 (inhibits)
   PMID 22323450
- PTEN: level 1 if MAGI1 and MEK1; otherwise 0
   inputs: MAGI1 (activates), MEK1 (activates)
   PMID 22323450, PMID 23453810
- MEK1: level 1 if ERK; otherwise 0
   inputs: ERK (activates)
   PMID 23453810
- MAGI1: level 1 if MEK1; otherwise 0
   inputs: MEK1 (activates)
   PMID 23453810
- CLIP1: level 1 if mTORC1 or PU1; otherwise 0
   inputs: PU1 (activates), mTORC1 (activates)
- mTORC1: level 1 if AKT; otherwise 0
   inputs: AKT (activates)
   PMID 22323450
- SHC_GRB2_mSOS: level 1 if CSF2R; otherwise 0
   inputs: CSF2R (activates)
   PMID 22323450
- RAS: level 1 if SHC_GRB2_mSOS; otherwise 0
   inputs: SHC_GRB2_mSOS (activates)
   PMID 22323450
- RAF: level 1 if RAS; otherwise 0
   inputs: RAS (activates)
   PMID 22323450
- MEK: level 1 if RAF or AKT; otherwise 0
   inputs: RAF (activates), AKT (activates)
   PMID 22323450
- ERK: level 1 if MEK; otherwise 0
   inputs: DUSP6 (inhibits), MEK (activates)
   PMID 22323450, PMID 9858808
- JUN: level 1 if JNK; otherwise 0
   inputs: JNK (activates)
- JNK: level 1 if ERK; otherwise 0
   inputs: ERK (activates)
- TAU: level 1 if ERK; otherwise 0
   inputs: ERK (activates)
- CPLA2: level 1 if ERK; otherwise 0
   inputs: ERK (activates)
- FLT3: level 1 if PU1; otherwise 0
   inputs: PU1 (activates)
   PMID 24070385
- GSK3B: level 1 if not AKT; otherwise 0
   inputs: AKT (inhibits)
   PMID 22323450
- IKK: level 1 if CSF2R or AKT; otherwise 0
   inputs: CSF2R (activates), AKT (activates)
   PMID 22323450
- JAK3: level 1 if IL4R; otherwise 0
   inputs: IL4R (activates)
   PMID 25159217, PMID 23124025
- JAK1: level 1 if IL4R; otherwise 0
   inputs: IL4R (activates)
   PMID 27165851
- SHP1: level 1 if USF1:1 and not LnC_DC; otherwise 0
   inputs: USF1 (activates), LnC_DC (inhibits)
   PMID 28465674
- CIITA: level 1 if STAT5; otherwise 0
   inputs: STAT5 (activates)
   PMID 22323450
- ITGAX: level 1 if IRF4 and PU1 and PRDM1; otherwise 0
   inputs: PRDM1 (activates), PU1 (activates), IRF4 (activates)
   PMID 28338898, PMID 29262348
- LnC_DC: level 1 if PU1 and IRF4 and STAT5; otherwise 0
   inputs: PU1 (activates), IRF4 (activates), STAT5 (activates)
   PMID 28465674, PMID 24744378
- IL4_gene: level 1 if STAT6; otherwise 0
   inputs: STAT6 (activates)
- DUOX1: level 1 if STAT6 and IRF4 and PU1; otherwise 0
   inputs: PU1 (activates), IRF4 (activates), STAT6 (activates)
   PMID 23124025
- SLAMF1: level 1 if STAT6 and IRF4 and ELK4; otherwise 0
   inputs: IRF4 (activates), STAT6 (activates), ELK4 (activates)
   PMID 23124025
- MAOA: level 1 if STAT6 and NCOR2 and PU1; otherwise 0
   inputs: PU1 (activates), NCOR2 (activates), STAT6 (activates)
   PMID 23124025, PMID 29262348
- HLA_DR: level 1 if STAT3 or (STAT6 and CIITA); otherwise 0
   inputs: STAT6 (activates), CIITA (activates), STAT3 (activates)
   PMID 22323450, PMID 28465674
- ALOX15: level 1 if CREB and STAT6 and STAT3; otherwise 0
   inputs: CREB (activates), STAT6 (activates), STAT3 (activates)
- TIMP3: level 1 if STAT6 and AP1 and IRF4; otherwise 0
   inputs: AP1 (activates), IRF4 (activates), STAT6 (activates)
- DUSP6: level 1 if ERK; otherwise 0
   inputs: ERK (activates)
   PMID 23430108
- CCL2: level 1 if ERK and STAT5 and STAT3 and FOXO1; otherwise 0
   inputs: FOXO1 (activates), STAT5 (activates), ERK (activates), STAT3 (activates)
   PMID 22328945, PMID 23430108
- CCL22: level 1 if (AhR and NCOR2 and FOXO1) or (KLF4 and MAFB); otherwise 0
   inputs: AhR (activates), FOXO1 (activates), KLF4 (activates), NCOR2 (activates), MAFB (activates)
   PMID 29262348
- TLR3: level 1 if IRF4 or PRDM1; otherwise 0
   inputs: PRDM1 (activates), IRF4 (activates)
- TLR4: level 1 if AP1 or IRF4 or PRDM1 or PU1; otherwise 0
   inputs: PRDM1 (activates), PU1 (activates), AP1 (activates), IRF4 (activates)
- TLR6: level 1 if CEBPa or CEBPb or STAT6; otherwise 0
   inputs: CEBPb (activates), STAT6 (activates), CEBPa (activates)
- TLR7: level 1 if CEBPa or CEBPb or IRF4; otherwise 0
   inputs: CEBPb (activates), IRF4 (activates), CEBPa (activates)
- TLR8: level 1 if KLF4 or CEBPa or STAT6; otherwise 0
   inputs: KLF4 (activates), STAT6 (activates), CEBPa (activates)
- CD48: level 1 if PU1 and IRF4; otherwise 0
   inputs: PU1 (activates), IRF4 (activates)
   PMID 29262348
- CD1A: level 1 if (BATF3 or CEBPa or CEBPb or CREB) and IRF4 and PU1 and PRDM1 and NCOR2; otherwise 0
   inputs: CEBPb (activates), BATF3 (activates), PRDM1 (activates), PU1 (activates), NCOR2 (activates), IRF4 (activates), CREB (activates), CEBPa (activates)
   PMID 11306493, PMID 29262348
- CD1B: level 1 if (CEBPa or CEBPb or IRF4) and PRDM1; otherwise 0
   inputs: CEBPb (activates), PRDM1 (activates), IRF4 (activates), CEBPa (activates)
- CD1C: level 1 if FOXO1 and IRF4 and NR4A1 and PU1 and STAT6; otherwise 0
   inputs: FOXO1 (activates), PU1 (activates), IRF4 (activates), STAT6 (activates), NR4A1 (activates)
   PMID 29262348
- CD40: level 1 if AP1; otherwise 0
   inputs: AP1 (activates)
- CD86: level 1 if AP1; otherwise 0
   inputs: AP1 (activates)
- CD83: level 1 if STAT6 and NFKB2 and IRF4; otherwise 0
   inputs: NFKB2 (activates), IRF4 (activates), STAT6 (activates)
- CD209: level 1 if AP1 and CREB and ELK4 and IRF4 and PU1 and STAT6; otherwise 0
   inputs: PU1 (activates), AP1 (activates), IRF4 (activates), CREB (activates), STAT6 (activates), ELK4 (activates)
   PMID 29262348
- CD141: level 1 if (CEBPa or CREB) and USF1 and ATF1 and IRF4; otherwise 0
   inputs: ATF1 (activates), IRF4 (activates), CREB (activates), USF1 (activates), CEBPa (activates)
- CD226: level 1 if (BATF3 or CEBPa) and FOXO1 and IRF4 and PRDM1 and PU1 and STAT3 and STAT5 and STAT6 and USF1; otherwise 0
   inputs: FOXO1 (activates), BATF3 (activates), PRDM1 (activates), PU1 (activates), IRF4 (activates), USF1 (activates), STAT5 (activates), STAT6 (activates), CEBPa (activates), STAT3 (activates)
   PMID 29262348
- DEC205: level 1 if FOXO1 and AP1 and PRDM1; otherwise 0
   inputs: FOXO1 (activates), PRDM1 (activates), AP1 (activates)
- DCIR: level 1 if STAT6 and PU1; otherwise 0
   inputs: PU1 (activates), STAT6 (activates)
- Tet2: level 1 if PU1; otherwise 0
   inputs: PU1 (activates)
- PTPN1: level 1 if AhR; otherwise 0
   inputs: AhR (activates)
   PMID 11694501
- SOCS: level 1 if STAT3; otherwise 0
   inputs: STAT3 (activates)
   PMID 30578415
- CD14: level 1 if STAT3 and FOXO1 and KLF4 and not STAT5; otherwise 0
   inputs: FOXO1 (activates), KLF4 (activates), STAT5 (inhibits), STAT3 (activates)
   PMID 17762869
- SELL: level 1 if STAT6 and FOXO1 and not PRDM1; otherwise 0
   inputs: FOXO1 (activates), PRDM1 (inhibits), STAT6 (activates)
- CD163: level 1 if MAFB and IRF8 and not PRDM1:1; otherwise 0
   inputs: IRF8 (activates), PRDM1 (inhibits), MAFB (activates)
   PMID 29262348
- CD206: level 1 if MAFB and IRF8 and USF1 and not PRDM1; otherwise 0
   inputs: IRF8 (activates), PRDM1 (inhibits), USF1 (activates), MAFB (activates)
   PMID 29262348
- MERTK: level 1 if IRF8 and MAFB; otherwise 0
   inputs: IRF8 (activates), MAFB (activates)
   PMID 29262348
- CCDC151: level 1 if PU1:1 and AP1 and CEBPb; otherwise 0
   inputs: CEBPb (activates), PU1 (activates), AP1 (activates)
- BCL2: level 1 if not JNK and STAT3:2; otherwise 0
   inputs: JNK (inhibits), STAT3 (activates)
   PMID 30578415, PMID 22323450
- BECN1: level 1 if not STAT3 and not BCL2 and JNK; otherwise 0
   inputs: JNK (activates), BCL2 (inhibits), STAT3 (inhibits)
   PMID 30578415, PMID 22323450